ozagrel
Rattus norvegicus, Comparative Toxicogenomics Database, MeSH C034364

Interactions in context:
- CYP2D6 protein results in increased metabolism of ozagrel (PMID 17651725)
- ozagrel promotes the reaction [CYP2D6 protein results in increased metabolism of Dextromethorphan] (PMID 17651725)
- ozagrel results in increased expression of and results in increased activity of CYP2D6 protein (PMID 17651725)

Effects on cell and tissue processes:
- ozagrel results in increased negative regulation of cell population proliferation, in Neuroglia, Cell Line, Tumor (PMID 32668280)
- ozagrel results in decreased regulation of blood pressure, in Cardiovascular System (PMID 2147173)
